MAST3 (Homo sapiens): relations recorded in Comparative Toxicogenomics Database
Pathway Commons computed the links between genes from records about chemicals. Many just mean that two genes share a chemical or a treatment in the cited papers.

MAST3 is affected by 2-methylcholine [PMID 21179406]; CGP 52608 [PMID 28238834]; FR900359 [PMID 37730182]; Lactic Acid [PMID 30851411]; N(alpha)-methyl-L-tryptophan [PMID 31054353]; Resveratrol [PMID 23557933]; all-trans-retinoic acid [PMID 33167477]; benzo[a]pyrene [PMID 27901495]; bisphenol A [PMID 30816183, 31601247, 33670352, 34947998, 38074096]; caffeine [PMID 35688186]; cisplatin [PMID 27392435]; coumarin [PMID 35688186]; cyclosporin A [PMID 19770486, 20106945]; dicrotophos [PMID 28302478]; doxorubicin [PMID 29803840]; fulvestrant [PMID 31601247]; ozone [PMID 35430440]; paracetamol [PMID 22230336, 33387578]; silicon dioxide [PMID 25895662].
MAST3 is in a complex with RORA.